N-malonylurea hydrolase
EC 3.5.1.95
Class: Hydrolases > Acting on carbon-nitrogen bonds, other than peptide bonds > In linear amides
Systematic name: 3-oxo-3-ureidopropanoate amidohydrolase (urea- and malonate-forming)
Also called: ureidomalonase

Reaction
3-oxo-3-ureidopropanoate + H2O = malonate + urea

Reactions in KEGG
3-Oxo-3-ureidoisobutyrate + H2O <=> Methylmalonate + Urea (R10778)
3-Oxo-3-ureidopropanoate + H2O <=> Malonate + Urea (R07629)

Substrates
3-oxo-3-ureidopropanoate; H2O

Products
malonate; urea

Pathways
Pyrimidine metabolism (map00240)
Metabolic pathways (map01100)

Comment
Forms part of the oxidative pyrimidine-degrading pathway in some microorganisms, along with EC 1.17.99.4 (uracil/thymine dehydrogenase) and EC 3.5.2.1 (barbiturase).

Orthologs
ureidomalonase (K19795)

History
EC 3.5.1.95 created 2006

References
Soong CL et al. Novel amidohydrolytic reactions in oxidative pyrimidine metabolism: analysis of the barbiturase reaction and discovery of a novel enzyme, ureidomalonase. Biochem Biophys Res Commun 286:222-6 (2001) PMID:11485332
Soong CL et al. Barbiturase, a novel zinc-containing amidohydrolase involved in oxidative pyrimidine metabolism. J Biol Chem 277:7051-8 (2002) PMID:11748240
